RutR regulon
Sulfitobacter sp. EE-36, RegPrecise 3

Biological process: Pyrimidine utilization
Effector: Uracil
Regulator family: TetR
Regulator locus tag: EE36_09053
Regulog: RutR - Rhodobacterales
Regulator type: Transcription factor
Regulation mode: repressor
Size: 4 genes in 3 operons
Method: comparative genomics reconstruction; positions are relative to the first gene's start codon

Regulated operons:
- rutR. Site: TTTTTACCATTTGGTAAATC at -128 (score 5.7). Genes: rutR (EE36_09053): Transcriptional regulator RutR of pyrimidine catabolism, TetR family.
- pydX-pydA. Site: ATTTTACCAGTTGATAAAAA at -72 (score 6.1). Genes: pydX (EE36_09043): Pyridine nucleotide-disulphide oxidoreductase associated with reductive pyrimidine catabolism; pydA (EE36_09048): Dihydropyrimidine dehydrogenase [NADP+] (EC 1.3.1.2).
- pydC. Site: GATTTACCAAATGGTAAAAA at -61 (score 5.8). Genes: pydC (EE36_09058): Beta-ureidopropionase (EC 3.5.1.6).
